Pathway figure: Mouse Models of Germinal Center Derived B-Cell Lymphomas
Paper: Mouse Models of Germinal Center Derived B-Cell Lymphomas. Stefanie N. Meyer, et al. Front Immunol. 2021;12:710711. PMC8387591, F1
Text mining of the figure suggests these Homo sapiens genes: TH, MYC, CCND3, FOXO1, BCL2, FAS, EZH2, MEF2B, RRAGC, KMT2D, CREBBP, TNFRSF14, ST2, C3, TET2, GNA13, MYD88, CD79B, PRDM1, C5, BCL6

Caption: The GC reaction as the normal counterpart of most B cell lymphomas. Formation of a GC begins when a naïve B cell encounters an antigen in the presence of co-stimulatory molecules, provided by a T helper cell. The GC is functionally and histologically divided into two main compartments, the dark zone (DZ) and the light zone (LZ). Within the DZ, cells undergo somatic hypermutation (SHM) of their immunoglobulin genes and rapid proliferation, whereas in the LZ, B cells are intermingled with follicular dendritic cells (FDCs) and T follicular helper (TFH) cells, which provide positive selection signals to B cells with high affinity to the antigen. The LZ is also the site of CSR. By repeatedly cycling between the DZ and the LZ, B cells undergo several rounds of proliferation, SHM and affinity maturation before being positively selected. In contrast, B cells with low affinity for the antigen are eliminated by apoptosis. High affinity B cells that exit the GC differentiate into long-lived memory B cells or antibody-secreting plasma cells. Based on molecular profiling, Burkitt lymphoma is postulated to derive from DZ B cells, FL and GCB-DLBCL from LZ B cells, and ABC-DLBCL from B cells poised to undergo terminal differentiation (plasmablasts) or, in a subset of cases, pre-memory B cells. Genetic lesions that have been successfully modelled in the mouse and recapitulate key features of the human disease are indicated. Red, gain of function events; blue, loss of function events. M, mutation; Tx, translocation; Amp, copy number gain/amplification; *, pathway activation by use of a constitutively active protein.
